Il6ra (MGI:MGI:105304)
GO-CAM causal activity model. Organism: Mus musculus.

Annotated activities:
- Il6ra has interleukin-6 binding [direct assay: PMID 1312474]
- Il6ra has interleukin-6 receptor activity [direct assay: PMID 1312474]
- Il6ra acts causally upstream of or within interleukin-6-mediated signaling pathway [direct assay: PMID 1312474]
Other statements:
- Il6ra (located in cell surface) [direct assay: PMID 1312474]